Relations of Homo sapiens GABPB2 in Comparative Toxicogenomics Database, through Pathway Commons
Gene-to-gene relations here were derived automatically, often by joining two papers through a shared chemical. They need not mean that one gene acts on the other.

GABPB2 is affected by 17beta-estradiol [PMID 19167446, 20106945]; Arsenic Trioxide [PMID 12852829]; CGP 52608 [PMID 28238834]; Enterolactone [PMID 19167446]; N(alpha)-methyl-L-tryptophan [PMID 31054353]; Vitamin E [PMID 19244175]; benzene-1,2,4-triol [PMID 17572062]; benzo[a]pyrene diol epoxide I [PMID 19150397, 20382639]; benzo[e]pyrene [PMID 30157460]; bisphenol A [PMID 33221593, 36232920]; chloropicrin [PMID 26352163]; copper(II) sulfate [PMID 19549813]; coumestrol [PMID 19167446]; cyclosporin A [PMID 20106945]; hydrogen peroxide [PMID 20044591]; methapyrilene [PMID 30157460]; quercetin [PMID 15309432]; sodium arsenite [PMID 12760830, 32068019]; sulforaphane [PMID 31838189]; sunitinib [PMID 31533062]; valproic acid [PMID 28001369].
GABPB2 is in a complex with RORA.